substance P-saporin
Rattus norvegicus, Comparative Toxicogenomics Database, MeSH C468274

Substance P-saporin results in increased expression of protein:
- Fos (PMID 17123731)

Interactions in context:
- substance P-saporin inhibits the reaction [Morphine results in increased expression of TACR1 protein] (PMID 17123731)
